MNXR173056: reaction in the MetaNetX namespace

Reaction: 3 NADH (MNXM10) + succinate (MNXM25) + 4 ADP (MNXM40333) = 4 ATP (MNXM3) + 2 acetaldehyde (MNXM75) + 3 NAD(+) (MNXM8)
Not balanced or not checked.
Compounds:
- NADH (MNXM10; chebi:57945), C21H27N7O14P2, charge -2, SMILES NC(=O)C1=CN([C@@H]2O[C@H](COP(=O)([O-])OP(=O)([O-])OC[C@H]3O[C@@H](N4C=NC5=C4N=CN=C5N)[C@H](O)[C@@H]3O)[C@@H](O)[C@H]2O)C=CC1
- succinate (MNXM25; chebi:30031), C4H4O4, charge -2, SMILES O=C([O-])CCC(=O)[O-]
- ADP (MNXM40333; chebi:456216), C10H12N5O10P2, charge -3, SMILES NC1=NC=NC2=C1N=CN2[C@@H]1O[C@H](COP(=O)([O-])OP(=O)([O-])[O-])[C@@H](O)[C@H]1O
- ATP (MNXM3; chebi:30616), C10H12N5O13P3, charge -4, SMILES NC1=NC=NC2=C1N=CN2[C@@H]1O[C@H](COP(=O)([O-])OP(=O)([O-])OP(=O)([O-])[O-])[C@@H](O)[C@H]1O
- acetaldehyde (MNXM75; chebi:15343), C2H4O, charge 0, SMILES CC=O
- NAD(+) (MNXM8; chebi:57540), C21H26N7O14P2, charge -1, SMILES NC(=O)C1=CC=C[N+]([C@@H]2O[C@H](COP(=O)([O-])OP(=O)([O-])OC[C@H]3O[C@@H](N4C=NC5=C4N=CN=C5N)[C@H](O)[C@@H]3O)[C@@H](O)[C@H]2O)=C1

The same reaction in each source database:
- SABIO-RK 600: 4 ATP + 3 NAD+ + 2 Acetaldehyde = 4 ADP + 3 NADH + H+ + Succinate
